Pathway figure: Mobilization of TAG for phospholipid synthesis
Paper: Transcription Factor Reb1p Regulates DGK1-encoded Diacylglycerol Kinase and Lipid Metabolism in Saccharomyces cerevisiae. Yixuan Qiu, et al. J Biol Chem. 2013 Oct 4;288(40):29124-29133. PMC3790011, F1

Caption: Mobilization of TAG for phospholipid synthesis. The figure shows an abbreviated pathway for the mobilization of TAG for phospholipid synthesis when fatty acid synthesis is blocked with cerulenin. The metabolism of PA and DAG, as catalyzed by Dgk1p DAG kinase and Pah1p PA phosphatase, is highlighted by gray shading. FA, fatty acid; Gro-3-P, glycerol 3-phosphate; PC, phosphatidylcholine; PE, phosphatidylethanolamine; PI, phosphatidylinositol; PS, phosphatidylserine; PG, phosphatidylglycerol; CL, cardiolipin; Cho, choline; Etn, ethanolamine.
